# GPR87
Class: G protein-coupled receptor
Family: Class A Orphans with emerging pharmacology
Genes: human GPR87; mouse Gpr87; rat Gpr87

Ligands:
- Endogenous: LPA (agonist; pEC50 7.4; human; PMID 17905198, 18466763)
- Ki16425 (antagonist; human; PMID 17905198)
- dioctanoylglycerol pyrophosphate (antagonist; human; PMID 17905198)